Hydroxyzine H1 Antihistamine Smooth Muscle Relaxation Action Pathway (SMP0174892)

Organism: Homo sapiens
Category: Metabolite Pathway / Drug Action

Description:
Hydroxyzine is an ethanolamine class H1 antihistamine used to treat insomnia and allergy symptoms such as hay fever and hives. It is also used with pyridoxine in the treatment of nausea and vomiting in pregnancy. H1-antihistamines interfere with the agonist action of histamine at the H1 receptor and are administered to attenuate inflammatory process in order to treat conditions such as allergic rhinitis, allergic conjunctivitis, and urticaria. H1-antihistamines act on H1 receptors in T-cells to inhibit the immune response, in blood vessels to constrict dilated blood vessels, and in smooth muscles of lungs and intestines to relax those muscles. Allergies causes blood vessel dilation which causes swelling (edema) and fluid leakage. Hydroxyzine also inhibits the H1 histamine receptor on bronchiole smooth muscle myocytes. This normally activates the Gq signalling cascade which activates phospholipase C which catalyzes the production of Inositol 1,4,5-trisphosphate (IP3) and Diacylglycerol (DAG). Because of the inhibition, IP3 doesn't activate the release of calcium from the sarcoplasmic reticulum, and DAG doesn't activate the release of calcium into the cytosol of the endothelial cell. This causes a low concentration of calcium in the cytosol, and it, therefore, cannot bind to calmodulin.Calcium bound calmodulin is required for the activation of myosin light chain kinase. This prevents the phosphorylation of myosin light chain 3, causing an accumulation of myosin light chain 3. This causes muscle relaxation, opening up the bronchioles in the lungs, making breathing easier.

Proteins:
Protein kinase C alpha type (PRKCA, P17252); Myosin light chain kinase, smooth muscle (MYLK, Q15746); Histamine H1 receptor (HRH1, P35367); Voltage-dependent P/Q-type calcium channel subunit alpha-1A (CACNA1A, O00555); Voltage-dependent L-type calcium channel subunit beta-1 (CACNB1, Q02641); Voltage-dependent calcium channel subunit alpha-2/delta-2 (CACNA2D2, Q9NY47); Inositol 1,4,5-trisphosphate receptor type 1 (ITPR1, Q14643); Myosin light chain 3 (MYL3, P08590); Calmodulin-1 (CALM1, P0DP23); Phospholipase; Calmodulin; Kinase

Genes in the diagram:
GNAQ, PLCB1, PPP1CB

Compounds and other labels in the diagram:
Calcium; diacylglycerol; Histamine; Hydroxyzine; Inhibition; Inositol 1,4,5-trisphosphate; Magnesium; Manganese; Phosphatidylinositol 4,5-bisphosphate; Protein

References:
PMID 29126136, PMID 17139284, PMID 17016423, PMID 6387510, PMID 6385987, PMID 7925473, PMID 12508121, PMID 3417683, PMID 3357795, PMID 2789520, PMID 11118617, PMID 10760467, PMID 9628581, PMID 10198165, PMID 8575746, PMID 9160829